Organism: Escherichia coli O157:H7

Sub-pathway: glycolate from 2-phosphoglycolate
Step 1 of 1: Phosphoglycolate phosphatase, gene gph (Z4738), UniProt P58422, EC 3.1.3.18
  2-phosphoglycolate + H2O = glycolate + phosphate [RHEA:14369]
  Cofactors: Mg(2+), chloride
  Evidence for the pathway: by sequence model

Pathway: glycolate biosynthesis (organic acid metabolism) in Escherichia coli O157:H7.
